Text mining of the figure suggests these Homo sapiens genes: NDUFB3, TNFAIP1, DUOXA1, PRDM10, SEMA6A, AR, DDX53

Caption: A) Aryl olefin dimerization catalyzed by vitamin B12 and triggered by HAT. B) Control experiment to confirm the radical pathway (bottom left). C) Proposed mechanism pathway (Van der Donk (2002) []).
Paper: Methodologies for the synthesis of quaternary carbon centers via hydroalkylation of unactivated olefins: twenty years of advances. Thiago S Silva, et al. Beilstein J Org Chem. 2021;17:1565-1590. PMC8275869, S17
Pathway figure: Methodologies for the synthesis of quaternary carbon centers via hydroalkylation of unactivated olefins: twenty years of advances
